Category: intracellular (part 5 of 5)
Organism: Homo sapiens
Source: GO Intercell, mainclass

Members (15467):
- SRSF8, SRSF9, SRSP, SRXN1, SRY, SS18, SS18L1, SSB, SSBP1, SSBP2, SSBP3, SSBP4, SSC5D, SSH1, SSH2, SSH3, SSNA1, SSPN, SSR1, SSR2, SSR3, SSR4, SSRP1, SST, SSTR2, SSU72, SSU72L1, SSU72L2, SSU72L3, SSU72L4, SSU72L5, SSU72L6, SSUH2, SSX1, SSX2, SSX2IP, SSX3, SSX4, SSX5, SSX6P, SSX7, SSX8P, SSX9P, ST13, ST13P4, ST13P5, ST18, ST3GAL1, ST3GAL2, ST3GAL3
- ST3GAL4, ST3GAL5, ST3GAL6, ST6GAL1, ST6GAL2, ST6GALNAC1, ST6GALNAC2, ST6GALNAC3, ST6GALNAC4, ST6GALNAC5, ST6GALNAC6, ST8SIA1, ST8SIA2, ST8SIA3, ST8SIA4, ST8SIA5, ST8SIA6, STAB1, STAB2, STAC, STAC2, STAC3, STAG1, STAG2, STAG3, STAG3L1, STAG3L2, STAG3L3, STAM, STAM2, STAMBP, STAMBPL1, STAP1, STAP2, STAR, STARD10, STARD13, STARD3, STARD3NL, STARD4, STARD5, STARD7, STARD8, STARD9, STAT1, STAT2, STAT3, STAT4, STAT5A, STAT5B
- STAT6, STAU1, STAU2, STBD1, STC1, STC2, STEAP1, STEAP1B, STEAP2, STEAP3, STEAP4, STEEP1, STH, STIL, STIM1, STIM2, STIMATE, STING1, STIP1, STK10, STK11, STK11IP, STK16, STK17A, STK17B, STK24, STK25, STK26, STK3, STK31, STK32A, STK32B, STK32C, STK33, STK35, STK36, STK38, STK38L, STK39, STK4, STK40, STMN1, STMN2, STMN3, STMN4, STMP1, STN1, STOM, STOML1, STOML2
- STON1, STON2, STOX1, STOX2, STPG1, STPG3, STPG4, STRA8, STRADA, STRADB, STRAP, STRBP, STRIP1, STRIP2, STRIT1, STRN, STRN3, STRN4, STS, STT3A, STT3B, STUB1, STX10, STX11, STX12, STX16, STX17, STX18, STX19, STX1A, STX1B, STX2, STX3, STX4, STX5, STX6, STX7, STX8, STXBP1, STXBP2, STXBP3, STXBP4, STXBP5, STXBP5L, STXBP6, STYX, STYXL1, STYXL2, SUB1, SUCLA2
- SUCLG1, SUCLG2, SUCO, SUDS3, SUFU, SUGCT, SUGP1, SUGP2, SUGT1, SULF1, SULF2, SULT1A1, SULT1A2, SULT1A3, SULT1A4, SULT1B1, SULT1C2, SULT1C3, SULT1C4, SULT1E1, SULT2A1, SULT2B1, SULT4A1, SULT6B1, SUMF1, SUMF2, SUMO1, SUMO1P1, SUMO2, SUMO3, SUMO4, SUN1, SUN2, SUN3, SUN5, SUOX, SUPT16H, SUPT20H, SUPT3H, SUPT4H1, SUPT5H, SUPT6H, SUPT7L, SUPV3L1, SURF1, SURF2, SURF4, SURF6, SUV39H1, SUV39H2
- SUZ12, SV2A, SV2B, SV2C, SVBP, SVEP1, SVIL, SVIP, SVOP, SWAP70, SWI5, SWSAP1, SWT1, SYAP1, SYBU, SYCE1, SYCE1L, SYCE2, SYCE3, SYCN, SYCP1, SYCP2, SYCP2L, SYCP3, SYDE1, SYDE2, SYF2, SYK, SYMPK, SYN1, SYN2, SYN3, SYNC, SYNCRIP, SYNDIG1, SYNDIG1L, SYNE1, SYNE2, SYNE3, SYNE4, SYNGAP1, SYNGR1, SYNGR2, SYNGR3, SYNGR4, SYNJ1, SYNJ2, SYNJ2BP, SYNM, SYNPO
- SYNPO2, SYNPO2L, SYNPR, SYNRG, SYP, SYPL1, SYPL2, SYS1, SYT1, SYT10, SYT11, SYT12, SYT13, SYT14P1, SYT15, SYT15B, SYT17, SYT2, SYT3, SYT4, SYT5, SYT6, SYT7, SYT8, SYT9, SYTL1, SYTL2, SYTL3, SYTL4, SYTL5, SYVN1, SZT2, TAAR1, TAB1, TAB2, TAB3, TAC1, TACC1, TACC2, TACC3, TACO1, TACSTD2, TADA1, TADA2A, TADA2B, TADA3, TAF1, TAF10, TAF11, TAF11L10
- TAF11L11, TAF11L12, TAF11L13, TAF11L14, TAF11L2, TAF11L3, TAF11L4, TAF11L5, TAF11L6, TAF11L7, TAF11L8, TAF11L9, TAF12, TAF13, TAF15, TAF1A, TAF1B, TAF1C, TAF1D, TAF1L, TAF2, TAF3, TAF4, TAF4B, TAF5, TAF5L, TAF6, TAF6L, TAF7, TAF7L, TAF8, TAF9, TAF9B, TAFA1, TAFA2, TAFA4, TAFA5, TAFAZZIN, TAGAP, TAGLN, TAGLN2, TAGLN3, TAL1, TAL2, TALDO1, TAMALIN, TAMM41, TANGO2, TANK, TAOK1
- TAOK2, TAOK3, TAP1, TAP2, TAPBP, TAPBPL, TAPT1, TARBP1, TARBP2, TARDBP, TARM1, TARS1, TARS2, TARS3, TAS1R3, TAS2R16, TASL, TASOR, TASOR2, TASP1, TAT, TATDN1, TATDN2, TATDN3, TAX1BP1, TAX1BP3, TBATA, TBC1D1, TBC1D10A, TBC1D10B, TBC1D10C, TBC1D12, TBC1D13, TBC1D14, TBC1D15, TBC1D16, TBC1D17, TBC1D2, TBC1D20, TBC1D21, TBC1D22A, TBC1D22B, TBC1D23, TBC1D24, TBC1D25, TBC1D2B, TBC1D3, TBC1D30, TBC1D31, TBC1D32
- TBC1D3B, TBC1D3C, TBC1D3D, TBC1D3E, TBC1D3F, TBC1D3G, TBC1D3H, TBC1D3I, TBC1D3K, TBC1D3L, TBC1D4, TBC1D5, TBC1D7, TBC1D8B, TBCA, TBCB, TBCC, TBCCD1, TBCD, TBCE, TBCEL, TBCK, TBK1, TBKBP1, TBL1X, TBL1XR1, TBL1Y, TBL2, TBL3, TBP, TBPL1, TBPL2, TBR1, TBRG1, TBRG4, TBX1, TBX10, TBX15, TBX18, TBX19, TBX2, TBX20, TBX21, TBX22, TBX3, TBX4, TBX5, TBX6, TBXA2R, TBXAS1
- TBXT, TC2N, TCAIM, TCAP, TCEA1, TCEA2, TCEA3, TCEAL1, TCEAL2, TCEAL3, TCEAL4, TCEAL5, TCEAL6, TCEAL7, TCEAL8, TCEAL9, TCEANC, TCEANC2, TCERG1, TCERG1L, TCF12, TCF15, TCF19, TCF20, TCF21, TCF23, TCF24, TCF25, TCF3, TCF4, TCF7, TCF7L1, TCF7L2, TCFL5, TCHH, TCHP, TCIM, TCIRG1, TCL1A, TCL1B, TCN1, TCN2, TCOF1, TCP1, TCP10L, TCP11, TCP11L1, TCP11L2, TCP11X1, TCP11X2
- TCTE1, TCTN1, TCTN2, TCTN3, TDG, TDH, TDO2, TDP1, TDP2, TDRD1, TDRD10, TDRD3, TDRD5, TDRD6, TDRD7, TDRD9, TDRG1, TDRKH, TDRP, TEAD1, TEAD2, TEAD3, TEAD4, TEC, TECPR1, TECPR2, TECR, TECRL, TEDC1, TEDC2, TEF, TEFM, TEK, TEKT1, TEKT2, TEKT3, TEKT4, TEKT5, TEKTIP1, TEKTL1, TELO2, TEN1, TENM1, TENM2, TENM4, TENT2, TENT4A, TENT4B, TENT5A, TENT5B
- TENT5C, TEP1, TEPSIN, TERB1, TERB2, TERF1, TERF2, TERF2IP, TERT, TES, TESC, TESK1, TESK2, TESMIN, TESPA1, TET1, TET2, TET3, TEX10, TEX101, TEX11, TEX12, TEX14, TEX15, TEX19, TEX2, TEX22, TEX26, TEX261, TEX264, TEX35, TEX44, TEX55, TEX9, TF, TFAM, TFAP2A, TFAP2B, TFAP2C, TFAP2D, TFAP2E, TFAP4, TFB1M, TFB2M, TFCP2, TFCP2L1, TFDP1, TFDP2, TFDP3, TFE3
- TFEB, TFEC, TFF3, TFG, TFIP11, TFPI, TFPT, TFR2, TFRC, TGFA, TGFB1, TGFB1I1, TGFB2, TGFB3, TGFBI, TGFBR1, TGFBR2, TGFBR3, TGFBRAP1, TGIF1, TGIF2, TGIF2LX, TGIF2LY, TGM1, TGM2, TGM3, TGM4, TGM5, TGM6, TGOLN2, TGS1, TH, THADA, THAP1, THAP11, THAP12, THAP2, THAP4, THAP5, THAP6, THAP7, THBD, THBS1, THBS2, THBS3, THBS4, THEM4, THEM5, THEMIS, THEMIS2
- THG1L, THNSL1, THOC1, THOC2, THOC3, THOC5, THOC6, THOC7, THOP1, THPO, THRA, THRAP3, THRB, THRSP, THSD1, THTPA, THUMPD1, THUMPD2, THUMPD3, THY1, THYN1, TIA1, TIAL1, TIAM1, TIAM2, TICAM1, TICAM2, TICRR, TIFA, TIFAB, TIGAR, TIGD1, TIGD2, TIGD3, TIGD4, TIGD5, TIGD6, TIGD7, TIMELESS, TIMM10, TIMM10B, TIMM13, TIMM17A, TIMM17B, TIMM21, TIMM22, TIMM23, TIMM23B, TIMM29, TIMM44
- TIMM50, TIMM8A, TIMM8B, TIMM9, TIMMDC1, TIMP1, TIMP2, TIMP3, TIMP4, TINAG, TINAGL1, TINCR, TINF2, TIPARP, TIPIN, TIPRL, TIRAP, TJAP1, TJP1, TJP2, TJP3, TK1, TK2, TKFC, TKT, TKTL1, TKTL2, TLCD3A, TLCD3B, TLCD4, TLDC2, TLE1, TLE2, TLE3, TLE4, TLE5, TLE6, TLE7, TLK1, TLK2, TLN1, TLN2, TLNRD1, TLR1, TLR2, TLR3, TLR4, TLR6, TLR7, TLR8
- TLR9, TLX1, TLX2, TLX3, TM4SF19, TM4SF20, TM4SF5, TM6SF1, TM6SF2, TM7SF2, TM9SF1, TM9SF2, TM9SF4, TMA16, TMBIM1, TMBIM4, TMBIM6, TMC2, TMC6, TMC8, TMCC1, TMCC2, TMCC3, TMCO1, TMCO2, TMCO5A, TMCO6, TMED1, TMED10, TMED2, TMED3, TMED4, TMED5, TMED6, TMED7, TMED9, TMEM100, TMEM101, TMEM102, TMEM106A, TMEM106B, TMEM106C, TMEM108, TMEM109, TMEM11, TMEM115, TMEM117, TMEM119, TMEM120A, TMEM120B
- TMEM123, TMEM126A, TMEM126B, TMEM127, TMEM129, TMEM130, TMEM131L, TMEM132A, TMEM134, TMEM135, TMEM138, TMEM141, TMEM143, TMEM147, TMEM14A, TMEM14B, TMEM14C, TMEM14DP, TMEM14EP, TMEM150B, TMEM150C, TMEM151A, TMEM160, TMEM161A, TMEM163, TMEM165, TMEM167A, TMEM167B, TMEM168, TMEM170A, TMEM174, TMEM175, TMEM176B, TMEM177, TMEM178A, TMEM179B, TMEM18, TMEM184A, TMEM186, TMEM187, TMEM190, TMEM192, TMEM196, TMEM198, TMEM201, TMEM203, TMEM207, TMEM208, TMEM209, TMEM210
- TMEM213, TMEM214, TMEM216, TMEM223, TMEM225, TMEM230, TMEM232, TMEM235, TMEM237, TMEM238L, TMEM240, TMEM241, TMEM242, TMEM247, TMEM25, TMEM250, TMEM256, TMEM258, TMEM259, TMEM260, TMEM266, TMEM30A, TMEM30B, TMEM33, TMEM35A, TMEM38A, TMEM38B, TMEM39A, TMEM39B, TMEM41B, TMEM43, TMEM45B, TMEM50A, TMEM50B, TMEM53, TMEM59, TMEM59L, TMEM63A, TMEM63B, TMEM63C, TMEM64, TMEM65, TMEM67, TMEM68, TMEM69, TMEM70, TMEM71, TMEM74, TMEM79, TMEM86A
- TMEM86B, TMEM87A, TMEM87B, TMEM88, TMEM89, TMEM8B, TMEM9, TMEM92, TMEM94, TMEM95, TMEM97, TMEM98, TMEM9B, TMF1, TMIGD1, TMLHE, TMOD1, TMOD2, TMOD3, TMOD4, TMPO, TMPRSS12, TMPRSS13, TMPRSS2, TMPRSS3, TMPRSS4, TMSB10, TMSB15A, TMSB15B, TMSB15C, TMSB4X, TMSB4Y, TMT1A, TMT1B, TMTC1, TMTC2, TMTC3, TMTC4, TMUB1, TMX1, TMX2, TMX3, TMX4, TNC, TNF, TNFAIP1, TNFAIP2, TNFAIP3, TNFAIP6, TNFAIP8
- TNFAIP8L1, TNFAIP8L2, TNFAIP8L3, TNFRSF10A, TNFRSF10B, TNFRSF11A, TNFRSF19, TNFRSF1A, TNFRSF1B, TNFRSF25, TNFRSF8, TNFSF10, TNFSF11, TNFSF12, TNFSF13, TNFSF13B, TNFSF14, TNFSF15, TNIK, TNIP1, TNIP2, TNIP3, TNK1, TNK2, TNKS, TNKS1BP1, TNKS2, TNMD, TNNC1, TNNC2, TNNI1, TNNI2, TNNI3, TNNI3K, TNNT1, TNNT2, TNNT3, TNP1, TNP2, TNPO1, TNPO2, TNPO3, TNRC18, TNRC6A, TNRC6B, TNRC6C, TNS1, TNS2, TNS3, TNS4
- TNXB, TOB1, TOB2, TOE1, TOGARAM1, TOGARAM2, TOLLIP, TOM1, TOM1L1, TOM1L2, TOMM20, TOMM20L, TOMM22, TOMM34, TOMM40, TOMM40L, TOMM5, TOMM6, TOMM7, TOMM70, TOMT, TONSL, TOP1, TOP1MT, TOP2A, TOP2B, TOP3A, TOP3B, TOP6BL, TOPAZ1, TOPBP1, TOPORS, TOR1A, TOR1AIP1, TOR1AIP2, TOR1B, TOR2A, TOR3A, TOR4A, TOX, TOX2, TOX3, TOX4, TP53, TP53AIP1, TP53BP1, TP53BP2, TP53I13, TP53I3, TP53INP1
- TP53INP2, TP53RK, TP53TG3E, TP53TG5, TP63, TP73, TPBG, TPCN1, TPCN2, TPD52, TPD52L1, TPD52L2, TPD52L3, TPGS1, TPGS2, TPH1, TPH2, TPI1, TPK1, TPM1, TPM2, TPM3, TPM4, TPMT, TPP1, TPP2, TPPP, TPPP2, TPPP3, TPR, TPRG1, TPRG1L, TPRKB, TPRN, TPRX1, TPRX2, TPRXL, TPST1, TPST2, TPT1, TPT1P8, TPTE, TPTE2, TPX2, TRA2A, TRA2B, TRABD, TRABD2B, TRADD, TRAF1
- TRAF2, TRAF3, TRAF3IP1, TRAF3IP2, TRAF3IP3, TRAF4, TRAF5, TRAF6, TRAF7, TRAFD1, TRAIP, TRAK1, TRAK2, TRAM1, TRAM1L1, TRAM2, TRAP1, TRAPPC1, TRAPPC10, TRAPPC11, TRAPPC12, TRAPPC13, TRAPPC14, TRAPPC2, TRAPPC2B, TRAPPC2L, TRAPPC3, TRAPPC3L, TRAPPC4, TRAPPC5, TRAPPC6A, TRAPPC6B, TRAPPC8, TRAPPC9, TRARG1, TRAT1, TRDMT1, TRDN, TREM1, TREM2, TREML1, TREML4, TRERF1, TREX1, TREX2, TRH, TRIAP1, TRIB1, TRIB2, TRIB3
- TRIM10, TRIM11, TRIM13, TRIM14, TRIM15, TRIM16, TRIM16L, TRIM17, TRIM2, TRIM21, TRIM22, TRIM23, TRIM24, TRIM25, TRIM26, TRIM27, TRIM28, TRIM29, TRIM3, TRIM31, TRIM32, TRIM33, TRIM34, TRIM35, TRIM36, TRIM37, TRIM38, TRIM39, TRIM4, TRIM40, TRIM41, TRIM43, TRIM43B, TRIM44, TRIM45, TRIM46, TRIM47, TRIM48, TRIM49, TRIM49B, TRIM49C, TRIM49D2, TRIM5, TRIM50, TRIM51, TRIM51G, TRIM52, TRIM54, TRIM55, TRIM56
- TRIM58, TRIM59, TRIM6, TRIM60, TRIM61, TRIM62, TRIM63, TRIM64, TRIM64B, TRIM64C, TRIM65, TRIM66, TRIM67, TRIM68, TRIM69, TRIM7, TRIM71, TRIM72, TRIM73, TRIM74, TRIM75, TRIM77, TRIM8, TRIM9, TRIML1, TRIML2, TRIO, TRIOBP, TRIP10, TRIP11, TRIP12, TRIP13, TRIP4, TRIP6, TRIQK, TRIT1, TRMT1, TRMT10A, TRMT10B, TRMT10C, TRMT11, TRMT112, TRMT12, TRMT1L, TRMT2A, TRMT2B, TRMT44, TRMT5, TRMT6, TRMT61A
- TRMT61B, TRMT9B, TRMU, TRNAU1AP, TRNP1, TRNT1, TRO, TROAP, TRPA1, TRPC4, TRPC4AP, TRPC6, TRPC7, TRPM1, TRPM2, TRPM4, TRPM6, TRPM7, TRPM8, TRPS1, TRPV1, TRPV2, TRPV3, TRPV4, TRRAP, TRUB1, TRUB2, TSACC, TSBP1, TSC1, TSC2, TSC22D1, TSC22D3, TSC22D4, TSEN15, TSEN2, TSEN34, TSEN54, TSFM, TSG101, TSGA10, TSGA10IP, TSHB, TSHZ1, TSHZ2, TSHZ3, TSKS, TSN, TSNARE1, TSNAX
- TSNAXIP1, TSPAN1, TSPAN14, TSPAN15, TSPAN2, TSPAN33, TSPAN5, TSPAN6, TSPAN9, TSPO, TSPO2, TSPOAP1, TSPY1, TSPY10, TSPY2, TSPY26P, TSPY3, TSPY4, TSPY8, TSPY9, TSPYL1, TSPYL2, TSPYL4, TSPYL5, TSPYL6, TSR1, TSR2, TSR3, TSSC4, TSSK1B, TSSK2, TSSK4, TSSK6, TST, TSTD1, TTBK1, TTBK2, TTC1, TTC12, TTC17, TTC19, TTC21B, TTC23L, TTC28, TTC29, TTC3, TTC39A, TTC4, TTC41P, TTC5
- TTC7A, TTC7B, TTC8, TTF1, TTF2, TTI1, TTI2, TTK, TTL, TTLL1, TTLL10, TTLL11, TTLL12, TTLL13, TTLL2, TTLL3, TTLL4, TTLL5, TTLL6, TTLL7, TTLL8, TTLL9, TTMP, TTN, TTPA, TTPAL, TTR, TTYH1, TUB, TUBA1A, TUBA1B, TUBA1C, TUBA3C, TUBA3D, TUBA3E, TUBA4A, TUBA4B, TUBA8, TUBAL3, TUBB, TUBB1, TUBB2A, TUBB2B, TUBB3, TUBB4A, TUBB4B, TUBB6, TUBB8, TUBB8B, TUBD1
- TUBE1, TUBG1, TUBG2, TUBGCP2, TUBGCP3, TUBGCP4, TUBGCP5, TUBGCP6, TUFM, TUFT1, TUG1, TULP1, TULP2, TULP3, TULP4, TUNAR, TUSC2, TUSC3, TUT1, TUT4, TUT7, TVP23A, TVP23B, TVP23C, TWF1, TWF2, TWIST1, TWIST2, TWNK, TWSG1, TXK, TXLNA, TXLNB, TXLNG, TXN, TXN2, TXNDC11, TXNDC12, TXNDC16, TXNDC17, TXNDC2, TXNDC5, TXNDC8, TXNDC9, TXNIP, TXNL1, TXNL4A, TXNL4B, TXNRD1, TXNRD2
- TXNRD3, TYK2, TYMP, TYMS, TYR, TYRO3, TYROBP, TYRP1, TYSND1, TYW3, TYW5, U2AF1, U2AF1L4, U2AF2, U2SURP, UACA, UAP1, UBA1, UBA2, UBA3, UBA5, UBA52, UBA6, UBA7, UBAC1, UBAC2, UBAP1, UBAP1L, UBAP2, UBAP2L, UBASH3A, UBASH3B, UBB, UBC, UBD, UBE2A, UBE2B, UBE2C, UBE2D1, UBE2D2, UBE2D3, UBE2D4, UBE2E1, UBE2E2, UBE2E3, UBE2F, UBE2G1, UBE2G2, UBE2H, UBE2I
- UBE2J1, UBE2J2, UBE2K, UBE2L3, UBE2L5, UBE2L6, UBE2M, UBE2N, UBE2NL, UBE2O, UBE2Q1, UBE2Q2, UBE2QL1, UBE2R2, UBE2S, UBE2T, UBE2U, UBE2V1, UBE2V2, UBE2W, UBE2Z, UBE3A, UBE3B, UBE3D, UBE4A, UBE4B, UBIAD1, UBL4A, UBL4B, UBL5, UBL7, UBLCP1, UBN1, UBN2, UBOX5, UBP1, UBQLN1, UBQLN2, UBQLN3, UBQLN4, UBQLNL, UBR1, UBR2, UBR3, UBR4, UBR5, UBTD2, UBTF, UBTFL1, UBTFL6
- UBXN1, UBXN10, UBXN11, UBXN2A, UBXN2B, UBXN4, UBXN6, UBXN7, UBXN8, UCHL1, UCHL3, UCHL5, UCK1, UCK2, UCKL1, UCMA, UCN, UCP1, UCP2, UCP3, UEVLD, UFD1, UFL1, UFM1, UFSP1, UFSP2, UGCG, UGDH, UGGT1, UGGT2, UGP2, UGT1A1, UGT1A10, UGT1A3, UGT1A4, UGT1A5, UGT1A6, UGT1A7, UGT1A8, UGT1A9, UGT2A1, UGT2A2, UGT2B10, UGT2B11, UGT2B15, UGT2B17, UGT2B28, UGT2B4, UGT2B7, UGT8
- UHMK1, UHRF1, UHRF2, UIMC1, ULBP1, ULBP2, ULK1, ULK2, ULK3, ULK4, UMOD, UMODL1, UMPS, UNC119, UNC119B, UNC13A, UNC13B, UNC13C, UNC13D, UNC45A, UNC45B, UNC50, UNC5B, UNC5CL, UNC93B1, UNCX, UNG, UNK, UNKL, UPB1, UPF1, UPF2, UPF3A, UPF3B, UPK1A, UPK3A, UPP1, UPP2, UPRT, UQCC1, UQCC2, UQCC3, UQCC4, UQCC5, UQCC6, UQCR10, UQCR11, UQCRB, UQCRC1, UQCRC2
- UQCRFS1, UQCRFS1P1, UQCRH, UQCRHL, UQCRQ, URAD, URB1, URB2, URGCP, URI1, URM1, UROC1, UROD, USB1, USE1, USF1, USF2, USF3, USH1C, USH1G, USH2A, USO1, USP1, USP10, USP11, USP12, USP13, USP14, USP15, USP16, USP17L1, USP17L10, USP17L11, USP17L12, USP17L13, USP17L15, USP17L17, USP17L18, USP17L19, USP17L2, USP17L20, USP17L21, USP17L22, USP17L23, USP17L24, USP17L3, USP17L4, USP17L5, USP17L6P, USP17L7
- USP17L8, USP18, USP19, USP2, USP20, USP21, USP22, USP24, USP25, USP26, USP27X, USP28, USP29, USP3, USP30, USP31, USP32, USP33, USP34, USP35, USP36, USP37, USP38, USP39, USP4, USP40, USP42, USP43, USP44, USP45, USP46, USP47, USP48, USP49, USP5, USP50, USP51, USP6, USP6NL, USP7, USP8, USP9X, USP9Y, USPL1, UST, UTF1, UTP11, UTP14A, UTP14C, UTP15
- UTP18, UTP20, UTP23, UTP25, UTP3, UTP4, UTP6, UTRN, UTY, UVRAG, UVSSA, UXS1, UXT, VAC14, VAMP1, VAMP2, VAMP3, VAMP4, VAMP5, VAMP7, VAMP8, VANGL2, VAPA, VAPB, VARS1, VARS2, VASH1, VASH2, VASN, VASP, VAT1, VAV1, VAV2, VAV3, VAX1, VAX2, VBP1, VCAM1, VCAN, VCL, VCP, VCPIP1, VCPKMT, VCX, VCX3A, VCX3B, VDAC1, VDAC2, VDAC3, VDR
- VEGFA, VEGFB, VEGFC, VEGFD, VENTX, VEPH1, VEZF1, VEZT, VGF, VGLL1, VGLL2, VGLL3, VGLL4, VHL, VIL1, VILL, VIM, VIP, VIPAS39, VIRMA, VKORC1, VKORC1L1, VLDLR, VMA12, VMA21, VMA22, VMAC, VMP1, VNN1, VOPP1, VPREB1, VPREB3, VPS11, VPS13A, VPS13B, VPS13C, VPS13D, VPS16, VPS18, VPS25, VPS26A, VPS26B, VPS26C, VPS28, VPS29, VPS33A, VPS33B, VPS35, VPS35L, VPS36
- VPS37A, VPS37B, VPS37C, VPS37D, VPS39, VPS41, VPS45, VPS4A, VPS4B, VPS50, VPS51, VPS52, VPS53, VPS54, VPS72, VPS8, VPS9D1, VRK1, VRK2, VRK3, VRTN, VSIG10L, VSNL1, VSTM2A, VSTM2L, VSX1, VSX2, VTA1, VTI1A, VTI1B, VTN, VWA1, VWA3B, VWA5A, VWA8, VWCE, VWF, VXN, WAC, WAPL, WARS1, WARS2, WAS, WASF1, WASF2, WASF3, WASH2P, WASH3P, WASH4P, WASH6P
- WASHC1, WASHC2A, WASHC2C, WASHC3, WASHC4, WASHC5, WASL, WBP11, WBP2, WBP2NL, WBP4, WDFY1, WDFY2, WDFY3, WDFY4, WDHD1, WDPCP, WDR1, WDR11, WDR12, WDR13, WDR18, WDR19, WDR20, WDR24, WDR26, WDR27, WDR3, WDR33, WDR35, WDR36, WDR37, WDR4, WDR41, WDR43, WDR44, WDR45, WDR45B, WDR46, WDR47, WDR48, WDR5, WDR54, WDR55, WDR59, WDR6, WDR62, WDR7, WDR70, WDR72
- WDR73, WDR74, WDR75, WDR76, WDR77, WDR81, WDR82, WDR83, WDR83OS, WDR90, WDR91, WDTC1, WEE1, WEE2, WFS1, WHAMM, WHR1, WHRN, WIPF1, WIPF2, WIPF3, WIPI1, WIPI2, WIZ, WLS, WNK1, WNK2, WNK3, WNK4, WNT1, WNT11, WNT16, WNT2, WNT3, WNT3A, WNT4, WNT5A, WNT5B, WNT6, WNT7A, WNT7B, WRAP53, WRAP73, WRN, WRNIP1, WSB1, WSB2, WSCD1, WSCD2, WT1
- WTAP, WTIP, WWC1, WWC2, WWC3, WWOX, WWP1, WWP2, WWTR1, XAB2, XAF1, XBP1, XCR1, XDH, XIAP, XIRP1, XIRP2, XK, XKR8, XNDC1N, XPA, XPC, XPNPEP1, XPNPEP3, XPO1, XPO4, XPO5, XPO6, XPO7, XPOT, XRCC1, XRCC2, XRCC3, XRCC4, XRCC5, XRCC6, XRN1, XRN2, XRRA1, XXYLT1, XYLB, XYLT1, XYLT2, YAE1, YAF2, YAP1, YARS1, YARS2, YBEY, YBX1
- YBX2, YBX3, YEATS2, YEATS4, YES1, YIF1A, YIF1B, YIPF1, YIPF2, YIPF3, YIPF4, YIPF5, YIPF6, YIPF7, YJEFN3, YJU2, YJU2B, YKT6, YLPM1, YME1L1, YOD1, YPEL1, YPEL2, YPEL3, YPEL4, YPEL5, YRDC, YTHDC1, YTHDC2, YTHDF1, YTHDF2, YTHDF3, YWHAB, YWHAE, YWHAG, YWHAH, YWHAQ, YWHAZ, YY1, YY1AP1, YY2, ZAP70, ZAR1, ZAR1L, ZBED1, ZBED2, ZBED3, ZBED4, ZBED6, ZBP1
- ZBTB1, ZBTB10, ZBTB11, ZBTB12, ZBTB14, ZBTB16, ZBTB17, ZBTB18, ZBTB2, ZBTB20, ZBTB21, ZBTB22, ZBTB24, ZBTB25, ZBTB26, ZBTB3, ZBTB32, ZBTB33, ZBTB34, ZBTB37, ZBTB38, ZBTB39, ZBTB4, ZBTB40, ZBTB41, ZBTB42, ZBTB43, ZBTB44, ZBTB45, ZBTB46, ZBTB47, ZBTB48, ZBTB49, ZBTB5, ZBTB6, ZBTB7A, ZBTB7B, ZBTB7C, ZBTB8A, ZBTB8B, ZBTB8OS, ZBTB9, ZC3H10, ZC3H11A, ZC3H11B, ZC3H11C, ZC3H12A, ZC3H12B, ZC3H12C, ZC3H12D
- ZC3H13, ZC3H14, ZC3H15, ZC3H18, ZC3H3, ZC3H4, ZC3H6, ZC3H7A, ZC3H7B, ZC3H8, ZC3HAV1, ZC3HAV1L, ZC3HC1, ZC4H2, ZCCHC12, ZCCHC13, ZCCHC17, ZCCHC18, ZCCHC2, ZCCHC3, ZCCHC4, ZCCHC7, ZCCHC8, ZCCHC9, ZCRB1, ZCWPW1, ZCWPW2, ZDHHC1, ZDHHC11, ZDHHC11B, ZDHHC12, ZDHHC13, ZDHHC14, ZDHHC15, ZDHHC16, ZDHHC17, ZDHHC18, ZDHHC19, ZDHHC2, ZDHHC20, ZDHHC21, ZDHHC22, ZDHHC23, ZDHHC24, ZDHHC3, ZDHHC4, ZDHHC5, ZDHHC6, ZDHHC7, ZDHHC8
- ZDHHC9, ZEB1, ZEB2, ZFAND1, ZFAND2A, ZFAND2B, ZFAND5, ZFAND6, ZFAT, ZFC3H1, ZFHX2, ZFHX3, ZFHX4, ZFP1, ZFP14, ZFP2, ZFP28, ZFP3, ZFP30, ZFP36, ZFP36L1, ZFP36L2, ZFP37, ZFP41, ZFP42, ZFP57, ZFP62, ZFP64, ZFP69, ZFP69B, ZFP82, ZFP90, ZFP91, ZFP92, ZFPL1, ZFPM1, ZFPM2, ZFR, ZFTA, ZFTRAF1, ZFX, ZFY, ZFYVE1, ZFYVE16, ZFYVE19, ZFYVE21, ZFYVE26, ZFYVE27, ZFYVE28, ZFYVE9
- ZG16, ZG16B, ZGLP1, ZGPAT, ZGRF1, ZHX1, ZHX2, ZHX3, ZIC1, ZIC2, ZIC3, ZIC4, ZIC5, ZIK1, ZIM2, ZIM3, ZKSCAN1, ZKSCAN2, ZKSCAN3, ZKSCAN4, ZKSCAN5, ZKSCAN7, ZKSCAN8, ZMAT1, ZMAT2, ZMAT3, ZMAT4, ZMAT5, ZMIZ1, ZMIZ2, ZMPSTE24, ZMYM1, ZMYM2, ZMYM3, ZMYM5, ZMYM6, ZMYND10, ZMYND11, ZMYND15, ZMYND19, ZMYND8, ZNF10, ZNF100, ZNF101, ZNF106, ZNF107, ZNF112, ZNF114, ZNF117, ZNF12
- ZNF121, ZNF124, ZNF131, ZNF132, ZNF133, ZNF134, ZNF135, ZNF136, ZNF137P, ZNF138, ZNF14, ZNF140, ZNF141, ZNF142, ZNF143, ZNF146, ZNF148, ZNF154, ZNF155, ZNF157, ZNF16, ZNF160, ZNF165, ZNF169, ZNF17, ZNF174, ZNF175, ZNF177, ZNF18, ZNF180, ZNF181, ZNF182, ZNF184, ZNF185, ZNF189, ZNF19, ZNF195, ZNF197, ZNF2, ZNF20, ZNF200, ZNF202, ZNF205, ZNF207, ZNF208, ZNF211, ZNF212, ZNF213, ZNF214, ZNF215
- ZNF217, ZNF219, ZNF22, ZNF221, ZNF222, ZNF223, ZNF224, ZNF225, ZNF226, ZNF227, ZNF229, ZNF23, ZNF230, ZNF232, ZNF233, ZNF234, ZNF235, ZNF236, ZNF239, ZNF24, ZNF248, ZNF25, ZNF250, ZNF251, ZNF253, ZNF254, ZNF256, ZNF257, ZNF26, ZNF260, ZNF263, ZNF264, ZNF266, ZNF267, ZNF268, ZNF273, ZNF274, ZNF275, ZNF276, ZNF277, ZNF28, ZNF280A, ZNF280B, ZNF280C, ZNF280D, ZNF281, ZNF282, ZNF283, ZNF284, ZNF285
- ZNF286A, ZNF286B, ZNF287, ZNF292, ZNF296, ZNF3, ZNF30, ZNF300, ZNF302, ZNF304, ZNF311, ZNF316, ZNF317, ZNF318, ZNF319, ZNF32, ZNF320, ZNF322, ZNF324, ZNF324B, ZNF326, ZNF329, ZNF330, ZNF331, ZNF333, ZNF334, ZNF335, ZNF337, ZNF33A, ZNF33B, ZNF34, ZNF341, ZNF343, ZNF345, ZNF346, ZNF347, ZNF35, ZNF350, ZNF354A, ZNF354B, ZNF354C, ZNF355P, ZNF358, ZNF362, ZNF365, ZNF366, ZNF367, ZNF37A, ZNF382, ZNF383
- ZNF384, ZNF385A, ZNF385B, ZNF385C, ZNF385D, ZNF391, ZNF394, ZNF395, ZNF396, ZNF397, ZNF398, ZNF404, ZNF407, ZNF408, ZNF41, ZNF410, ZNF414, ZNF415, ZNF416, ZNF417, ZNF418, ZNF419, ZNF420, ZNF423, ZNF425, ZNF426, ZNF429, ZNF43, ZNF430, ZNF431, ZNF432, ZNF433, ZNF436, ZNF438, ZNF439, ZNF44, ZNF440, ZNF441, ZNF442, ZNF443, ZNF444, ZNF445, ZNF446, ZNF449, ZNF45, ZNF451, ZNF454, ZNF460, ZNF461, ZNF462
- ZNF467, ZNF468, ZNF469, ZNF470, ZNF471, ZNF473, ZNF479, ZNF48, ZNF480, ZNF483, ZNF484, ZNF485, ZNF486, ZNF487, ZNF488, ZNF490, ZNF491, ZNF492, ZNF493, ZNF496, ZNF497, ZNF500, ZNF501, ZNF502, ZNF503, ZNF506, ZNF507, ZNF510, ZNF511, ZNF512, ZNF512B, ZNF513, ZNF514, ZNF516, ZNF517, ZNF518A, ZNF518B, ZNF519, ZNF521, ZNF524, ZNF525, ZNF526, ZNF527, ZNF528, ZNF529, ZNF530, ZNF532, ZNF534, ZNF536, ZNF540
- ZNF541, ZNF542P, ZNF543, ZNF544, ZNF546, ZNF547, ZNF548, ZNF549, ZNF550, ZNF551, ZNF552, ZNF554, ZNF555, ZNF556, ZNF557, ZNF558, ZNF559, ZNF560, ZNF561, ZNF562, ZNF563, ZNF564, ZNF565, ZNF566, ZNF567, ZNF568, ZNF569, ZNF57, ZNF570, ZNF571, ZNF572, ZNF573, ZNF574, ZNF575, ZNF576, ZNF577, ZNF578, ZNF579, ZNF580, ZNF581, ZNF582, ZNF583, ZNF584, ZNF585A, ZNF585B, ZNF586, ZNF587, ZNF587B, ZNF589, ZNF592
- ZNF593, ZNF594, ZNF595, ZNF596, ZNF597, ZNF598, ZNF599, ZNF600, ZNF605, ZNF606, ZNF607, ZNF608, ZNF609, ZNF610, ZNF611, ZNF613, ZNF614, ZNF615, ZNF616, ZNF618, ZNF619, ZNF620, ZNF621, ZNF622, ZNF623, ZNF624, ZNF625, ZNF626, ZNF627, ZNF628, ZNF629, ZNF630, ZNF638, ZNF639, ZNF641, ZNF644, ZNF646, ZNF648, ZNF649, ZNF652, ZNF653, ZNF654, ZNF655, ZNF658, ZNF658B, ZNF66, ZNF660, ZNF662, ZNF664, ZNF665
- ZNF667, ZNF668, ZNF669, ZNF670, ZNF671, ZNF672, ZNF674, ZNF675, ZNF676, ZNF677, ZNF678, ZNF679, ZNF680, ZNF681, ZNF682, ZNF683, ZNF684, ZNF687, ZNF688, ZNF689, ZNF69, ZNF691, ZNF692, ZNF695, ZNF696, ZNF697, ZNF699, ZNF7, ZNF70, ZNF700, ZNF701, ZNF702P, ZNF703, ZNF704, ZNF705A, ZNF705B, ZNF705D, ZNF705EP, ZNF705G, ZNF706, ZNF707, ZNF708, ZNF709, ZNF71, ZNF710, ZNF711, ZNF713, ZNF714, ZNF716, ZNF717
- ZNF718, ZNF721, ZNF722, ZNF723, ZNF724, ZNF726, ZNF726P1, ZNF727, ZNF728, ZNF729, ZNF730, ZNF732, ZNF735, ZNF736, ZNF737, ZNF738, ZNF74, ZNF740, ZNF746, ZNF749, ZNF750, ZNF75A, ZNF75CP, ZNF75D, ZNF76, ZNF761, ZNF763, ZNF764, ZNF765, ZNF766, ZNF768, ZNF77, ZNF770, ZNF771, ZNF772, ZNF773, ZNF774, ZNF775, ZNF776, ZNF777, ZNF778, ZNF780A, ZNF780B, ZNF781, ZNF782, ZNF783, ZNF784, ZNF785, ZNF786, ZNF787
- ZNF788P, ZNF789, ZNF79, ZNF790, ZNF791, ZNF792, ZNF793, ZNF799, ZNF8, ZNF80, ZNF800, ZNF804A, ZNF804B, ZNF805, ZNF808, ZNF81, ZNF813, ZNF814, ZNF816, ZNF818P, ZNF821, ZNF823, ZNF826P, ZNF827, ZNF829, ZNF83, ZNF830, ZNF833P, ZNF835, ZNF836, ZNF837, ZNF84, ZNF840P, ZNF841, ZNF844, ZNF845, ZNF846, ZNF85, ZNF850, ZNF852, ZNF853, ZNF860, ZNF862, ZNF865, ZNF875, ZNF876P, ZNF878, ZNF879, ZNF880, ZNF883
- ZNF888, ZNF891, ZNF892, ZNF90, ZNF91, ZNF92, ZNF93, ZNF98, ZNF99, ZNFX1, ZNG1A, ZNG1B, ZNG1C, ZNG1E, ZNG1F, ZNHIT1, ZNHIT3, ZNHIT6, ZNRD2, ZNRF1, ZNRF2, ZNRF4, ZP2, ZPBP, ZPBP2, ZPLD1, ZPR1, ZRANB1, ZRANB2, ZRANB3, ZRSR2, ZRSR2P1, ZSCAN1, ZSCAN10, ZSCAN12, ZSCAN16, ZSCAN18, ZSCAN2, ZSCAN20, ZSCAN21, ZSCAN22, ZSCAN23, ZSCAN25, ZSCAN26, ZSCAN29, ZSCAN30, ZSCAN31, ZSCAN32, ZSCAN4, ZSCAN5A
- ZSCAN5B, ZSCAN5C, ZSCAN5DP, ZSCAN9, ZSWIM1, ZSWIM7, ZSWIM8, ZUP1, ZW10, ZWILCH, ZWINT, ZXDA, ZXDB, ZXDC, ZYG11B, ZYX, ZZZ3